Text mining of the figure suggests these Homo sapiens genes: NRG1, IL1B, ADAM17, CDH1

Caption: Proposed model of HER2/3 signaling in epithelial cells. Injurious stimuli, including IL-1β, induce protease-mediated ligand shedding, which is followed by autocrine or paracrine epithelial HER receptor activation. This induces activation of intracellular signaling pathways, including TGF-β and Rac, with subsequent modulation of tight junction and adherens junction proteins and regulation of epithelial cell–cell adhesion. IL-1β activation of HER2/3 through shedding ADAM17-induced shedding of neuregulin (NRG)-1 serves as a prototypical pathway.
Paper: Human Epidermal Growth Factor Receptor Signaling in Acute Lung Injury. James H. Finigan, et al. Am J Respir Cell Mol Biol. 2012 Oct;47(4):395-404. PMC3488630, F2
Pathway figure: Proposed model of HER2/3 signaling in epithelial cells
